Olfr1508 (MGI:MGI:3031342)
GO-CAM causal activity model. Organism: Mus musculus.

Annotated activities:
- Or4e1 acts causally upstream of or within G protein-coupled receptor signaling pathway [PMID 14611657]
- Or4e1 acts causally upstream of or within sensory perception of smell [PMID 14611657]
- Or4e1 has olfactory receptor activity [PMID 14611657]
Other statements:
- Or4e1 (located in membrane) [PMID 14611657]